heliocides biosynthesis

Organisms with evidence: Gossypium barbadense
Source: PlantCyc 17.0

Reaction steps:
1. hemigossypol-6-methyl ether => hemigossypolone-6-methyl ether (RXN-9181)
   no enzyme is linked to this step in the database
2. hemigossypolone-6-methyl ether + (E)-β-ocimene + an oxidized electron carrier => heliocide B4 + a reduced two electron carrier (RXN-9185)
   no enzyme is linked to this step in the database
3. hemigossypolone-6-methyl ether + (E)-β-ocimene + an oxidized electron carrier => heliocide B1 + a reduced two electron carrier (RXN-9184)
   no enzyme is linked to this step in the database
   follows step 1
4. hemigossypolone-6-methyl ether + β-myrcene + an oxidized electron carrier => heliocide B3 + a reduced two electron carrier (RXN-9183)
   no enzyme is linked to this step in the database
   follows step 1
5. hemigossypolone-6-methyl ether + β-myrcene + an oxidized electron carrier => heliocide B2 + a reduced two electron carrier (RXN-9182)
   no enzyme is linked to this step in the database
   follows step 1
6. hemigossypol => hemigossypolone (RXN-9176)
   no enzyme is linked to this step in the database
7. hemigossypolone + (E)-β-ocimene + an oxidized electron carrier => heliocide H4 + a reduced two electron carrier (RXN-9180)
   no enzyme is linked to this step in the database
8. hemigossypolone + (E)-β-ocimene + an oxidized electron carrier => heliocide H1 + a reduced two electron carrier (RXN-9179)
   no enzyme is linked to this step in the database
   follows step 6
9. hemigossypolone + β-myrcene + an oxidized electron carrier => heliocide H3 + a reduced two electron carrier (RXN-9178)
   no enzyme is linked to this step in the database
   follows step 6
10. hemigossypolone + β-myrcene + an oxidized electron carrier => heliocide H2 + a reduced two electron carrier (RXN-9177)
   no enzyme is linked to this step in the database
   follows step 6

Identifier: PWY-5827
Pathway class: Sesquiterpenoid Biosynthesis
Linked pathways: hemigossypol-6-methyl ether -> gossypol biosynthesis; hemigossypol -> gossypol biosynthesis
Expected taxonomic range: Gossypium

Summary:
Heliocides (HHs) and methylated heliocides (HBs) are terpenoids, related to gossypol. They are found co-existing with gossypol in the foliar glands in cotton. Heliocides have been shown to protect cotton from insects. Among the heliocides, HH1 is most toxic to the tobacco budworm. Its stereo isomer HH4 is least toxic, indicating that stereochemistry is a big factor in determining toxicity. The methyl ethers of heliocides are less toxic to insects. Heliocides are formed by the condensation of hemigossypolone with monoterpenes, either myrcene or beta-ocimene (in monoterpene biosynthesis), as shown by in vitro chemical synthesis. No other experimental data supports the pathway.
